# Freeze-dried inactivated tissue culture ravies vaccine (JP19)
KEGG drug D05248

Efficacy:
- Active immunization (rabies)

Interactions:
- Drug interaction

Classification:
- Therapeutic category of drugs in Japan > 6  Agents against pathologic organisms and parasites > 63  Biological preparations > 631  Vaccines > 6313  Viral vaccines
- Drugs listed in the Japanese Pharmacopoeia > Chemicals

Comment:
- Therapeutic category: 6313
- Product: D05248<JP>

Cross-references:
- PubChem: 47206964
